Target: BCL2L13
Organism: Homo sapiens
Identifier: Q9BXK5
Protein name: Bcl-2-like protein 13

Regulation collected from pathway and interaction resources:
1. AR (Androgen receptor) regulates transcription of BCL2L13 [HTRIdb; PMID 20610535]
2. FOXO1 (Forkhead box protein O1) induces transcription of BCL2L13 [TFactS; PMID 15632117]
3. ZIC1 (Zinc finger protein ZIC 1) induces transcription of BCL2L13 [TRRUST, DoRothEA confidence D; PMID 20713527]
4. hsa-miR-103a-3p targets the mRNA of BCL2L13 [miRTarBase; PMID 37442983]
5. Binding partners, no direction known: GABARAPL2 [HPRD, IntAct, SPIKE; PMID 16189514, 25416956]; PLN [HINT, HuRI, IntAct; PMID 25910212, 32296183]; PLP1 [HINT, HuRI, IntAct; PMID 26871637, 32296183]; TMEM86B [HuRI, IntAct; PMID 25416956, 32296183]

Intercellular roles and location: intracellular, transmembrane, transmembrane predicted